indole glucosinolate activation (herbivore attack)

Source: MetaCyc pathway diagram

Identifier: PWYQT-4476

Processes:
1. H2O + glucobrassicin => H+ + D-glucopyranose + indol-3-yl-acetothiohydroxamate-O-sulfonate
   catalysed by: myrosinase [peroxisome]
2. indol-3-yl-acetothiohydroxamate-O-sulfonate => indolylmethylisothiocyanate + sulfate
3. indolylmethylisothiocyanate => indole-3-carbinonium ion + isothiocyanate
4. H2O + indole-3-carbinonium ion => indole-3-carbinol + H+
5. indole-3-carbinol + A => A(H2) + indole-3-carboxaldehyde
6. indole-3-carboxaldehyde => indole-3-carboxylate
7. cys + indole-3-carbinol => H2O + indol-3-ylmethyl-L-cysteine
8. indole-3-carbinol => H2O + formaldehyde + 3,3'-di(indol-3-yl)methane
9. glutathione + indole-3-carbinol => indol-3-ylmethyl-glutathione + H2O
10. indol-3-yl-acetothiohydroxamate-O-sulfonate => sulfate + (indole-3-yl)acetonitrile + S0
   catalysed by: At3g16400; At5g48180; At3g16410; At3g16390
11. 2 H2O + (indole-3-yl)acetonitrile => ammonium + (indol-3-yl)acetate
   catalysed by: Nit3; Nit1; Nit2; rylacetonitrilase, (inhibited by Cu2+, Hg2+, Ag+, p-chloromercuribenzoate)
12. (indol-3-yl)acetate => indole-3-carboxylate
13. indole-3-carbinonium ion + L-ascorbate => ascorbigen
